A drug

Properties:
Formula: C6488H9986N1726O2014S44
Exact mass: 145709.9757
Mol weight: 145800.00
Type: Peptide Monoclonal antibody
Sequence: (Heavy chain) EVQLVESGGG LVQPGGSLRL SCAASGFTFS DYWMDWVRQA PGKGLVWVSN IDEDGSITEY SPFVKGRFTI SRDNAKNTLY LQMNSLRAED TAVYYCTRWG RFGFDSWGQG TLVTVSSAST KGPSVFPLAP SSKSTSGGTA ALGCLVKDYF PEPVTVSWNS GALTSGVHTF PAVLQSSGLY SLSSVVTVPS SSLGTQTYIC NVNHKPSNTK VDKKVEPKSC DKTHTCPPCP APELLGGPSV FLFPPKPKDT LMISRTPEVT CVVVDVSHED PEVKFNWYVD GVEVHNAKTK PREEQYNSTY RVVSVLTVLH QDWLNGKEYK CKVSNKALPA PIEKTISKAK GQPREPQVYT LPPSREEMTK NQVSLTCLVK GFYPSDIAVE WESNGQPENN YKTTPPVLDS DGSFFLYSKL TVDKSRWQQG NVFSCSVMHE ALHNHYTQKS LSLSPGK (Light chain) DIVMTQSPDS LAVSLGERAT INCKSSQSLL SGSFNYLTWY QQKPGQPPKL LIFYASTRHT GVPDRFSGSG SGTDFTLTIS SLQAEDVAVY YCHHHYNAPP TFGPGTKVDI KRTVAAPSVF IFPPSDEQLK SGTASVVCLL NNFYPREAKV QWKVDNALQS GNSQESVTEQ DSKDSTYSLS STLTLSKADY EKHKVYACEV THQGLSSPVT KSFNRGEC (Disulfide bridge: H22-H96, H144-H200, H220-L218, H226-H'226, H229-H'229, H261-H321, H367-H425, H'22-H'96, H'144-H'200, H'220-L'218, H'261-H'321, H'367-H'425, L23-L92, L138-L198, L'23-L'92, L'138-L'198)

Efficacy:
Antineoplastic, Anti-inducible T-cell costimulator antibody

Targets:
ICOS (CD278)

Pathways of the targets:
Cell adhesion molecule (CAM) interaction (hsa04514)
T cell receptor signaling pathway (hsa04660)

This drug is Vopratelimab (USAN/INN).
KEGG drug D11433

Classification:
Target-based classification of drugs > Cell surface molecules and ligands > Other cell surface molecules > CD molecules > ICOS (CD278)

Cross-references:
CAS: 2039148-04-2
PubChem: 384585410
